Tetracenomycin D1 (cpd09129) in ModelSEED biochemistry

formula C19H12O6, charge 0, mass 336.0; SMILES Cc1cc(O)cc2cc3c(c(O)c12)C(=O)c1c(O)cc(O)cc1C3=O; InChIKey RZKZJERAFMFNMF-UHFFFAOYSA-N

Synonyms: Tcm D; tetracenomycin D

KEGG C12376; MetaCyc CPD-16686

Formed in:
- H+ + Tetracenomycin D3 <=> CO2 + Tetracenomycin D1 (rxn04542)
Consumed in:
- Tetracenomycin D1 => Tetracenomycin D3 (rxn07146)